MNXR157002: Exchange of 2-Linoleoylglycerophosphoethanolamine

Reaction: 2-(9Z,12Z)-octadecadienoyl-sn-glycero-3-phosphoethanolamine [side 1] = 2-(9Z,12Z)-octadecadienoyl-sn-glycero-3-phosphoethanolamine [side 2]
Mass and charge balanced. Transport between compartments.

The same reaction in each source database:
- BiGG EX_pe2linl_hs_e (Exchange of 2-Linoleoylglycerophosphoethanolamine): 2-Linoleoylglycerophosphoethanolamine [model boundary] = 2-Linoleoylglycerophosphoethanolamine [extracellular]
- BiGG PE2LINL_HSt1e (Transport of 2-Linoleoylglycerophosphoethanolamine, Vescicular): 2-Linoleoylglycerophosphoethanolamine [cytosol] = 2-Linoleoylglycerophosphoethanolamine [extracellular]
